MNXR172807: glutathione transferase

Reaction: 4-Hydroxynonenal glutathione conjugate = 4-hydroxynon-2-enal + glutathione
Not balanced or not checked.
Compounds:
- 4-Hydroxynonenal glutathione conjugate (MNXM1100170; sabiorkM:31034)
- 4-hydroxynon-2-enal (MNXM1371960; chebi:32585), C9H16O2, charge 0, SMILES CCCCCC(O)C=CC=O
- glutathione (MNXM490899; chebi:57925), C10H16N3O6S, charge -1, SMILES [NH3+][C@@H](CCC(=O)N[C@@H](CS)C(=O)NCC(=O)[O-])C(=O)[O-]
EC numbers: 2.5.1.18 (glutathione transferase)

The same reaction in each source database:
- SABIO-RK 15021: Reduced glutathione + 4-Hydroxy-2-nonenal = 4-Hydroxynonenal glutathione conjugate
